KCNJ9: pathway-derived functional interactions
Reactome functional interaction network. Organism: Homo sapiens.

KCNJ9 is acted on by [catalysis, same complex, shared input] GABBR1, GABBR2, GNG2.
KCNJ9 is acted on by [catalysis] GNG10, GNG12, GNG3, GNG4, GNG5, GNG7, GNG8, GNGT1, GNGT2.
KCNJ9 is functionally linked, without direction, to [same complex, shared input] GNB1.